Organism: Cyanobacteria
Source: RegPrecise 3
Regulator type: Transcription factor
Regulation mode: repressor
Genomes: Synechococcus elongatus PCC 7942 (1 genes); Prochlorococcus marinus str. MIT 9313 (1 genes); Synechococcus sp. WH 8102 (1 genes); Thermosynechococcus elongatus BP-1 (1 genes); Gloeobacter violaceus PCC 7421 (1 genes)
Most common sites: ACTCCATCCCTAGTGT, GCACTGTCGATGGTGT, ACACcATgagTgGcGg, ACACTGCCAATGGTGG, cCcCcATCtgTgGcGT, ACACTACACCTAGTAT

Regulated gene orthologs, most conserved first:
- nrdJ (ribonucleotide reductase (Class II)): 5 of 5 genomes (Synpcc7942_1609, PMT0793, SYNW1147, tll1327, gll3966)

Regulog: NrdR - Cyanobacteria
Biological process: Deoxyribonucleotide biosynthesis
Effector: Deoxyribonucleotides
Regulator family: NrdR
